Organism: Escherichia coli O1:K1 / APEC

Member: 4-hydroxybenzoate octaprenyltransferase, gene ubiA (Ecok1_40130), UniProt A1AIL7, EC 2.5.1.39
  all-trans-octaprenyl diphosphate + 4-hydroxybenzoate = 4-hydroxy-3-(all-trans-octaprenyl)benzoate + diphosphate [RHEA:27782]
  Cofactors: Mg(2+)
  Location: Cell inner membrane; Multi-pass membrane protein
  Evidence for the pathway: by sequence model
Member: Chorismate pyruvate-lyase, gene ubiC (Ecok1_40120), UniProt A1AIL6, EC 4.1.3.40
  chorismate = 4-hydroxybenzoate + pyruvate [RHEA:16505]
  Location: Cytoplasm
  Function: Removes the pyruvyl group from chorismate, with concomitant aromatization of the ring, to provide 4-hydroxybenzoate (4HB) for the ubiquinone pathway.
  Evidence for the pathway: by sequence model
Member: 3-octaprenyl-4-hydroxybenzoate carboxy-lyase, gene ubiD (Ecok1_38260), UniProt A1AI30, EC 4.1.1.98
  a 4-hydroxy-3-(all-trans-polyprenyl)benzoate + H(+) = a 2-(all-trans-polyprenyl)phenol + CO2 [RHEA:41680]
  Cofactors: prenylated FMN, Mn(2+)
  Location: Cell membrane; Peripheral membrane protein
  Evidence for the pathway: by sequence model
Member: Ubiquinone/menaquinone biosynthesis C-methyltransferase UbiE, gene ubiE (Ecok1_38180), UniProt A1AI22, EC 2.1.1.163, 2.1.1.201
  a 2-demethylmenaquinol + S-adenosyl-L-methionine = a menaquinol + S-adenosyl-L-homocysteine + H(+) [RHEA:42640]
  a 2-methoxy-6-(all-trans-polyprenyl)benzene-1,4-diol + S-adenosyl-L-methionine = a 5-methoxy-2-methyl-3-(all-trans-polyprenyl)benzene-1,4-diol + S-adenosyl-L-homocysteine + H(+) [RHEA:28286]
  Function: Methyltransferase required for the conversion of demethylmenaquinol (DMKH2) to menaquinol (MKH2) and the conversion of 2-polyprenyl-6-methoxy-1,4-benzoquinol (DDMQH2) to 2-polyprenyl-3-methyl-6-methoxy-1,4-benzoquinol (DMQH2).
  Evidence for the pathway: by sequence model
Regulator: Probable protein kinase UbiB, gene ubiB (Ecok1_38200), UniProt A1AI24, EC 2.7.-.-
  Location: Cell inner membrane; Multi-pass membrane protein
  Function: Is probably a protein kinase regulator of UbiI activity which is involved in aerobic coenzyme Q (ubiquinone) biosynthesis.

Pathway: ubiquinone biosynthesis (cofactor biosynthesis) in Escherichia coli O1:K1 / APEC.
